Organism: Homo sapiens
Source: CORUM
Cell line: in vitro
Purification: two hybrid
Reference: PMID 20736163

Subunits (2):
- NCOR1 (nuclear receptor corepressor 1): Nuclear receptor corepressor 1
- THRA (thyroid hormone receptor alpha): Thyroid hormone receptor alpha

Complex: NCOR1-THRA complex
In the absence of ligands, THRA associates with nuclear corepressors, such as nuclear receptor corepressor (NCoR1) or silencing mediator for retinoid and thyroid hormone receptors (SMRT or NCoR2) to mediate transcriptional repression.
Synonyms: NCOR1-NR1A1 complex
Functions: nucleus; cellular response to hormone stimulus; negative regulation of DNA-templated transcription; cellular response to retinoic acid
Drugs: Using binding assays, it was shown that liothyronine (T3) reduces the interaction of THRA with NCOR1 (PMID: 20736163).
